Curated chemical-gene interactions, Comparative Toxicogenomics Database
Organism: Rattus norvegicus

Interactions in context:
- the compound inhibits the reaction [TBX2 protein inhibits the reaction [Sevoflurane results in decreased expression of BDNF mRNA]] (PMID 37494465)
- the compound inhibits the reaction [TBX2 protein inhibits the reaction [Sevoflurane results in decreased expression of BDNF protein]] (PMID 37494465)
- the compound inhibits the reaction [TBX2 protein inhibits the reaction [Sevoflurane results in decreased expression of HMOX1 mRNA]] (PMID 37494465)
- the compound inhibits the reaction [TBX2 protein inhibits the reaction [Sevoflurane results in decreased expression of HMOX1 protein]] (PMID 37494465)
- the compound inhibits the reaction [TBX2 protein inhibits the reaction [Sevoflurane results in decreased expression of NFE2L2 mRNA]] (PMID 37494465)
- the compound inhibits the reaction [TBX2 protein inhibits the reaction [Sevoflurane results in decreased expression of NFE2L2 protein]] (PMID 37494465)
- the compound results in increased phosphorylation of and results in increased activity of NTRK2 protein (PMID 22710915)

Effects on cell and tissue processes:
- the compound results in increased memory, in Amygdala, Neurons (PMID 22710915)
- the compound results in increased positive regulation of behavioral fear response, in Amygdala, Neurons (PMID 22710915)
- the compound results in increased positive regulation of dendritic spine development, in Brain, Neurons (PMID 22710915)
- the compound results in increased positive regulation of neurotrophin TRK receptor signaling pathway, in Brain (PMID 22710915)
- the compound results in increased positive regulation of synaptic plasticity, in Amygdala, Neurons (PMID 22710915)
- the compound inhibits the reaction [Lead results in decreased synaptic vesicle exocytosis], in CA1 Region, Hippocampal (PMID 29029315)

Compound: 6,7-dihydroxyflavone (MeSH C485383)
